Curated chemical-gene interactions, Comparative Toxicogenomics Database (part 27 of 27)
Organism: Mus musculus

- rhein inhibits the reaction [[the compound deficiency co-treated with Choline deficiency] results in increased collagen fibril organization], in Liver (PMID 37023836)
- tianhuang inhibits the reaction [[the compound deficiency co-treated with Choline deficiency] results in increased collagen fibril organization], in Liver (PMID 38042390)
- Ursolic Acid inhibits the reaction [[the compound deficiency co-treated with Choline deficiency] results in increased collagen fibril organization], in Liver (PMID 39500482)
- [the compound deficiency co-treated with Choline deficiency] affects diacylglycerol metabolic process, in Liver (PMID 28100771)
- [[the compound deficiency co-treated with Choline deficiency] affects diacylglycerol metabolic process] which results in increased abundance of Diglycerides, in Liver (PMID 28100771)
- [the compound co-treated with Choline co-treated with Folic Acid co-treated with Betaine co-treated with Vitamin B 12 co-treated with Zinc] inhibits the reaction [[Phenobarbital affects DNA methylation] which results in decreased abundance of 5-hydroxymethylcytosine], in Liver (PMID 33549593)
- the compound affects DNA repair, in Blood (PMID 24036140)
- 5-(3-methoxy-5-(4-methoxystyryl)phenoxy)-2,2-dimethylpentanoic acid analog inhibits the reaction [[the compound deficiency co-treated with Choline deficiency] results in decreased fatty acid homeostasis], in Liver (PMID 30745416)
- 5-(3-methoxy-5-(4-methoxystyryl)phenoxy)-2,2-dimethylpentanoic acid analog inhibits the reaction [[[the compound deficiency co-treated with Choline deficiency] results in decreased fatty acid homeostasis] which results in increased abundance of Fatty Acids, Nonesterified], in Liver (PMID 30745416)
- [the compound deficiency co-treated with Choline deficiency] results in decreased fatty acid homeostasis, in Liver (PMID 30745416)
- [[the compound deficiency co-treated with Choline deficiency] results in decreased fatty acid homeostasis] which results in increased abundance of Fatty Acids, Nonesterified, in Liver (PMID 30745416)
- obeticholic acid inhibits the reaction [[the compound deficiency co-treated with Choline deficiency] results in decreased fatty acid homeostasis], in Liver (PMID 30745416)
- obeticholic acid inhibits the reaction [[[the compound deficiency co-treated with Choline deficiency] results in decreased fatty acid homeostasis] which results in increased abundance of Fatty Acids, Nonesterified], in Liver (PMID 30745416)
- Resveratrol inhibits the reaction [[the compound deficiency co-treated with Choline deficiency] results in decreased fatty acid homeostasis], in Liver (PMID 30745416)
- Resveratrol inhibits the reaction [[[the compound deficiency co-treated with Choline deficiency] results in decreased fatty acid homeostasis] which results in increased abundance of Fatty Acids, Nonesterified], in Liver (PMID 30745416)
- [the compound deficiency co-treated with Choline deficiency] affects fatty acid metabolic process, in Liver (PMID 28100771)
- [[the compound deficiency co-treated with Choline deficiency] affects fatty acid metabolic process] which results in increased abundance of Fatty Acids, Nonesterified, in Liver (PMID 28100771)
- [Choline deficiency co-treated with the compound deficiency] affects glucose homeostasis, in Serum (PMID 25178843)
- [[Choline deficiency co-treated with the compound deficiency] affects glucose homeostasis] which results in decreased abundance of Blood Glucose, in Serum (PMID 25178843)
- the compound deficiency affects glucose homeostasis, in Serum (PMID 25178843)
- [the compound deficiency affects glucose homeostasis] which results in decreased abundance of Blood Glucose, in Serum (PMID 25178843)
- [the compound deficiency co-treated with Choline deficiency] results in decreased glucose homeostasis, in Liver (PMID 28100771)
- [[the compound deficiency co-treated with Choline deficiency] results in decreased glucose homeostasis] which results in decreased abundance of Blood Glucose, in Liver (PMID 28100771)
- the compound inhibits the reaction [[Choline deficiency co-treated with the compound deficiency] affects glucose homeostasis], in Serum (PMID 25178843)
- the compound inhibits the reaction [[[Choline deficiency co-treated with the compound deficiency] affects glucose homeostasis] which results in decreased abundance of Blood Glucose], in Serum (PMID 25178843)
- the compound results in decreased glycolytic process, in Breast, Cell Line, Tumor (PMID 2995983)
- the compound inhibits the reaction [Gefitinib promotes the reaction [Urethane results in decreased histone H3-K36 dimethylation]], in Lung (PMID 38521369)
- the compound inhibits the reaction [Urethane results in decreased histone H3-K36 dimethylation], in Lung (PMID 38521369)
- [the compound deficiency co-treated with Choline deficiency] affects host-mediated regulation of intestinal microbiota composition, in Intestines (PMID 39500482)
- Ursolic Acid affects the reaction [[the compound deficiency co-treated with Choline deficiency] affects host-mediated regulation of intestinal microbiota composition], in Intestines (PMID 39500482)
- alisol A 24-acetate inhibits the reaction [[Choline deficiency co-treated with the compound deficiency] results in increased inflammatory response], in Liver (PMID 29883724)
- [Choline deficiency co-treated with the compound deficiency] results in increased inflammatory response, in Liver (PMID 29883724)
- chrysin inhibits the reaction [[the compound deficiency co-treated with Choline deficiency] results in increased inflammatory response], in Liver (PMID 32220030)
- fuzheng huayu inhibits the reaction [[[the compound deficiency co-treated with Choline deficiency] results in increased inflammatory response] which results in increased macrophage migration], in Liver (PMID 38042390)
- [the compound deficiency co-treated with Choline deficiency] results in increased inflammatory response, in Liver (PMID 27984176, 32220030, 38042390)
- [[the compound deficiency co-treated with Choline deficiency] results in increased inflammatory response] which results in increased macrophage migration, in Liver (PMID 38042390)
- olaparib inhibits the reaction [[the compound deficiency co-treated with Choline deficiency] results in increased inflammatory response], in Liver (PMID 27984176)
- tianhuang inhibits the reaction [[[the compound deficiency co-treated with Choline deficiency] results in increased inflammatory response] which results in increased macrophage migration], in Liver (PMID 38042390)
- [the compound deficiency co-treated with Choline deficiency] results in increased L-alanine:2-oxoglutarate aminotransferase activity, in Serum (PMID 22915297)
- Quercetin inhibits the reaction [[the compound deficiency co-treated with Choline deficiency] results in increased L-alanine:2-oxoglutarate aminotransferase activity], in Serum (PMID 22915297)
- [the compound deficiency co-treated with Choline deficiency] results in increased L-aspartate:2-oxoglutarate aminotransferase activity, in Serum (PMID 22915297)
- Quercetin inhibits the reaction [[the compound deficiency co-treated with Choline deficiency] results in increased L-aspartate:2-oxoglutarate aminotransferase activity], in Serum (PMID 22915297)
- alisol A 24-acetate inhibits the reaction [[the compound deficiency co-treated with Choline deficiency] results in increased leukocyte migration involved in inflammatory response], in Liver (PMID 27773935)
- [the compound deficiency co-treated with Choline deficiency co-treated with 3,4,5,3',4'-pentachlorobiphenyl] results in increased leukocyte migration involved in inflammatory response, in Liver (PMID 28163111)
- [the compound deficiency co-treated with Choline deficiency co-treated with aroclor 1260] results in increased leukocyte migration involved in inflammatory response, in Liver (PMID 28163111)
- [the compound deficiency co-treated with Choline deficiency] results in increased leukocyte migration involved in inflammatory response, in Liver (PMID 27773935, 28163111)
- [the compound deficiency co-treated with Choline deficiency] results in increased lipid biosynthetic process, in Liver (PMID 27984176)
- olaparib inhibits the reaction [[the compound deficiency co-treated with Choline deficiency] results in increased lipid biosynthetic process], in Liver (PMID 27984176)
- [Choline deficiency co-treated with the compound deficiency] results in increased lipid catabolic process, in Liver, Cell Line (PMID 26498332)
- chrysin inhibits the reaction [[[the compound deficiency co-treated with Choline deficiency] affects lipid catabolic process] which results in increased abundance of Malondialdehyde], in Liver (PMID 32220030)
- [the compound deficiency co-treated with Choline deficiency] affects lipid catabolic process, in Liver (PMID 32220030)
- [[the compound deficiency co-treated with Choline deficiency] affects lipid catabolic process] which results in increased abundance of Malondialdehyde, in Liver (PMID 32220030)
- [the compound deficiency co-treated with Choline deficiency] results in increased lipid catabolic process, in Liver (PMID 22915297)
- Quercetin inhibits the reaction [[the compound deficiency co-treated with Choline deficiency] results in increased lipid catabolic process], in Liver (PMID 22915297)
- Resveratrol inhibits the reaction [[Choline deficiency co-treated with the compound deficiency] results in increased lipid catabolic process], in Liver, Cell Line (PMID 26498332)
- alisol A 24-acetate inhibits the reaction [[the compound deficiency co-treated with Choline deficiency] results in increased lipid droplet formation], in Liver (PMID 27773935)
- Atorvastatin inhibits the reaction [[the compound deficiency co-treated with Choline deficiency] results in increased lipid droplet formation], in Liver (PMID 37023836)
- chrysin inhibits the reaction [[the compound deficiency co-treated with Choline deficiency] results in increased lipid droplet formation], in Liver (PMID 32220030)
- Emodin inhibits the reaction [[the compound deficiency co-treated with Choline deficiency] results in increased lipid droplet formation], in Liver (PMID 37023836)
- [the compound deficiency co-treated with Choline deficiency co-treated with Dietary Fats] results in increased lipid droplet formation, in Liver (PMID 31678261)
- [the compound deficiency co-treated with Choline deficiency] results in increased lipid droplet formation, in Liver (PMID 27773935, 32220030, 37023836)
- rhein inhibits the reaction [[the compound deficiency co-treated with Choline deficiency] results in increased lipid droplet formation], in Liver (PMID 37023836)
- Smoke promotes the reaction [[the compound deficiency co-treated with Choline deficiency co-treated with Dietary Fats] results in increased lipid droplet formation], in Liver (PMID 31678261)
- [the compound deficiency co-treated with Choline deficiency] results in decreased lipid homeostasis, in Liver (PMID 25712622)
- [[the compound deficiency co-treated with Choline deficiency] results in decreased lipid homeostasis] which results in increased abundance of Fatty Acids, Nonesterified, in Liver (PMID 25712622)
- [[the compound deficiency co-treated with Choline deficiency] results in decreased lipid homeostasis] which results in increased abundance of Triglycerides, in Liver (PMID 25712622)
- Quercetin inhibits the reaction [[the compound deficiency co-treated with Choline deficiency] results in decreased lipid homeostasis], in Liver (PMID 25712622)
- Quercetin inhibits the reaction [[[the compound deficiency co-treated with Choline deficiency] results in decreased lipid homeostasis] which results in increased abundance of Fatty Acids, Nonesterified], in Liver (PMID 25712622)
- Quercetin inhibits the reaction [[[the compound deficiency co-treated with Choline deficiency] results in decreased lipid homeostasis] which results in increased abundance of Triglycerides], in Liver (PMID 25712622)
- 5-(3-methoxy-5-(4-methoxystyryl)phenoxy)-2,2-dimethylpentanoic acid analog inhibits the reaction [[the compound deficiency co-treated with Choline deficiency] results in increased lipid oxidation], in Liver (PMID 30745416)
- 5-(3-methoxy-5-(4-methoxystyryl)phenoxy)-2,2-dimethylpentanoic acid analog inhibits the reaction [[[the compound deficiency co-treated with Choline deficiency] results in increased lipid oxidation] which results in increased abundance of Lipid Peroxides], in Liver (PMID 30745416)
- [the compound deficiency co-treated with Choline deficiency] results in increased lipid oxidation, in Liver (PMID 25712622, 30745416)
- [[the compound deficiency co-treated with Choline deficiency] results in increased lipid oxidation] which results in increased abundance of Lipid Peroxides, in Liver (PMID 30745416)
- obeticholic acid inhibits the reaction [[the compound deficiency co-treated with Choline deficiency] results in increased lipid oxidation], in Liver (PMID 30745416)
- obeticholic acid inhibits the reaction [[[the compound deficiency co-treated with Choline deficiency] results in increased lipid oxidation] which results in increased abundance of Lipid Peroxides], in Liver (PMID 30745416)
- Quercetin inhibits the reaction [[the compound deficiency co-treated with Choline deficiency] results in increased lipid oxidation], in Liver (PMID 25712622)
- Resveratrol inhibits the reaction [[the compound deficiency co-treated with Choline deficiency] results in increased lipid oxidation], in Liver (PMID 30745416)
- Resveratrol inhibits the reaction [[[the compound deficiency co-treated with Choline deficiency] results in increased lipid oxidation] which results in increased abundance of Lipid Peroxides], in Liver (PMID 30745416)
- the compound affects micronucleus organization, in Blood (PMID 24036140)
- [Choline deficiency co-treated with the compound deficiency] results in increased negative regulation of cell size, in Adipose Tissue, White, Adipocytes, White (PMID 25178843)
- the compound deficiency results in increased negative regulation of cell size, in Adipose Tissue, White, Adipocytes, White (PMID 25178843)
- the compound inhibits the reaction [[Choline deficiency co-treated with the compound deficiency] results in increased negative regulation of cell size], in Adipose Tissue, White, Adipocytes, White (PMID 25178843)
- [[Vehicle Emissions results in increased abundance of Particulate Matter] which affects neurotransmitter metabolic process] which results in decreased abundance of the compound, in Frontal Lobe (PMID 38056096)
- [[Streptozocin co-treated with Dietary Fats] affects one-carbon metabolic process] which results in decreased abundance of the compound, in Liver (PMID 29127188)
- [the compound deficiency co-treated with Choline deficiency] inhibits the reaction [JAK2 gene mutant form results in increased organ growth], in Liver (PMID 28100771)
- [the compound deficiency co-treated with Choline deficiency] results in increased positive regulation of apoptotic process, in Liver (PMID 28100771, 28133511)
- [the compound deficiency co-treated with Choline deficiency] results in increased positive regulation of cellular extravasation, in Leukocytes, Liver (PMID 28133511)
- JAK2 gene mutant form promotes the reaction [[the compound deficiency co-treated with Choline deficiency] results in increased positive regulation of cholesterol storage], in Liver (PMID 28100771)
- [the compound deficiency co-treated with Choline deficiency] results in increased positive regulation of cholesterol storage, in Liver (PMID 28100771)
- the compound deficiency results in increased positive regulation of DNA methylation, in Liver (PMID 35314295)
- the compound results in increased positive regulation of DNA methylation, in Liver (PMID 35314295)
- [Choline deficiency co-treated with the compound deficiency] results in increased positive regulation of lipid catabolic process, in Adipose Tissue, White (PMID 25178843)
- [[Choline deficiency co-treated with the compound deficiency] results in increased positive regulation of lipid catabolic process] which results in increased abundance of 12-Hydroxy-5,8,10,14-eicosatetraenoic Acid, in Serum (PMID 25178843)
- [[Choline deficiency co-treated with the compound deficiency] results in increased positive regulation of lipid catabolic process] which results in increased abundance of Fatty Acids, Nonesterified, in Serum (PMID 25178843)
- [[Choline deficiency co-treated with the compound deficiency] results in increased positive regulation of lipid catabolic process] which results in increased abundance of Linoleic Acid, in Serum (PMID 25178843)
- [[Choline deficiency co-treated with the compound deficiency] results in increased positive regulation of lipid catabolic process] which results in increased abundance of Oleic Acid, in Serum (PMID 25178843)
- the compound deficiency results in increased positive regulation of lipid catabolic process, in Adipose Tissue, White (PMID 25178843)
- [the compound deficiency results in increased positive regulation of lipid catabolic process] which results in increased abundance of Fatty Acids, Nonesterified, in Serum (PMID 25178843)
- the compound inhibits the reaction [[Choline deficiency co-treated with the compound deficiency] results in increased positive regulation of lipid catabolic process], in Adipose Tissue, White (PMID 25178843)
- the compound inhibits the reaction [[[Choline deficiency co-treated with the compound deficiency] results in increased positive regulation of lipid catabolic process] which results in increased abundance of 12-Hydroxy-5,8,10,14-eicosatetraenoic Acid], in Serum (PMID 25178843)
- the compound inhibits the reaction [[[Choline deficiency co-treated with the compound deficiency] results in increased positive regulation of lipid catabolic process] which results in increased abundance of Fatty Acids, Nonesterified], in Serum (PMID 25178843)
- the compound inhibits the reaction [[[Choline deficiency co-treated with the compound deficiency] results in increased positive regulation of lipid catabolic process] which results in increased abundance of Linoleic Acid], in Serum (PMID 25178843)
- the compound inhibits the reaction [[[Choline deficiency co-treated with the compound deficiency] results in increased positive regulation of lipid catabolic process] which results in increased abundance of Oleic Acid], in Serum (PMID 25178843)
- [the compound deficiency co-treated with Choline deficiency] results in decreased positive regulation of multicellular organism growth, in Body Regions (PMID 28133511)
- the compound inhibits the reaction [[sodium arsenite results in decreased positive regulation of nitric-oxide synthase activity] which results in decreased abundance of Nitric Oxide], in Brain (PMID 21560223)
- JAK2 gene mutant form inhibits the reaction [[the compound deficiency co-treated with Choline deficiency] results in increased positive regulation of sequestering of triglyceride], in Liver (PMID 28100771)
- [the compound deficiency co-treated with Choline deficiency] results in increased positive regulation of sequestering of triglyceride, in Liver (PMID 28100771)
- alisol A 24-acetate inhibits the reaction [[Choline deficiency co-treated with the compound deficiency] results in increased reactive oxygen species biosynthetic process], in Liver (PMID 29883724)
- Chloroquine promotes the reaction [[Choline deficiency co-treated with the compound deficiency] results in increased reactive oxygen species biosynthetic process], in Liver, Cell Line (PMID 26498332)
- [Choline deficiency co-treated with the compound deficiency] results in increased reactive oxygen species biosynthetic process, in Liver, Cell Line (PMID 26498332)
- [Choline deficiency co-treated with the compound deficiency] results in increased reactive oxygen species biosynthetic process, in Liver (PMID 29883724)
- Resveratrol inhibits the reaction [[Choline deficiency co-treated with the compound deficiency] results in increased reactive oxygen species biosynthetic process], in Liver, Cell Line (PMID 26498332)
- chrysin inhibits the reaction [[[the compound deficiency co-treated with Choline deficiency] affects reactive oxygen species metabolic process] which results in increased abundance of Reactive Oxygen Species], in Liver (PMID 32220030)
- [the compound deficiency co-treated with Choline deficiency] affects reactive oxygen species metabolic process, in Liver (PMID 32220030)
- [[the compound deficiency co-treated with Choline deficiency] affects reactive oxygen species metabolic process] which results in increased abundance of Reactive Oxygen Species, in Liver (PMID 32220030)
- [the compound deficiency co-treated with Choline deficiency] results in decreased regulation of organ growth, in Liver (PMID 20350562)
- [diosbulbin B results in increased response to chemical] which results in decreased abundance of the compound, in Liver (PMID 32148032)
- [the compound deficiency co-treated with Choline deficiency] results in decreased S-adenosylmethionine biosynthetic process, in Liver (PMID 25690533)
- [Choline deficiency co-treated with the compound deficiency] affects spermatogenesis, in Epididymis (PMID 33940107)
- [Choline deficiency co-treated with the compound deficiency] results in decreased sperm motility, in Epididymis (PMID 33940107)
- chrysin inhibits the reaction [[the compound deficiency co-treated with Choline deficiency] results in decreased superoxide dismutase activity], in Liver (PMID 32220030)
- [the compound deficiency co-treated with Choline deficiency] results in decreased superoxide dismutase activity, in Liver (PMID 32220030)
- alisol A 24-acetate inhibits the reaction [[Choline deficiency co-treated with the compound deficiency] results in increased triglyceride biosynthetic process], in Serum (PMID 29883724)
- alisol A 24-acetate inhibits the reaction [[Choline deficiency co-treated with the compound deficiency] results in increased triglyceride biosynthetic process], in Liver (PMID 29883724)
- alisol A 24-acetate inhibits the reaction [[the compound deficiency co-treated with Choline deficiency] results in increased triglyceride biosynthetic process], in Serum (PMID 27773935)
- Chenodeoxycholic Acid affects the reaction [alisol A 24-acetate inhibits the reaction [[Choline deficiency co-treated with the compound deficiency] results in increased triglyceride biosynthetic process]], in Serum (PMID 29883724)
- [Choline deficiency co-treated with the compound deficiency] results in increased triglyceride biosynthetic process, in Serum (PMID 29883724)
- [Choline deficiency co-treated with the compound deficiency] results in increased triglyceride biosynthetic process, in Liver (PMID 29883724)
- [the compound deficiency co-treated with Choline deficiency] results in increased triglyceride biosynthetic process, in Serum (PMID 27773935)
- [the compound deficiency co-treated with Choline deficiency] results in increased triglyceride biosynthetic process, in Liver (PMID 27984176)
- olaparib inhibits the reaction [[the compound deficiency co-treated with Choline deficiency] results in increased triglyceride biosynthetic process], in Liver (PMID 27984176)
- 5-(3-methoxy-5-(4-methoxystyryl)phenoxy)-2,2-dimethylpentanoic acid analog inhibits the reaction [[the compound deficiency co-treated with Choline deficiency] results in decreased triglyceride homeostasis], in Liver (PMID 30745416)
- 5-(3-methoxy-5-(4-methoxystyryl)phenoxy)-2,2-dimethylpentanoic acid analog inhibits the reaction [[[the compound deficiency co-treated with Choline deficiency] results in decreased triglyceride homeostasis] which results in increased abundance of Triglycerides], in Liver (PMID 30745416)
- [the compound deficiency co-treated with Choline deficiency] results in decreased triglyceride homeostasis, in Liver (PMID 28133511, 30745416)
- [the compound deficiency co-treated with Choline deficiency] results in decreased triglyceride homeostasis, in Serum (PMID 28133511)
- [[the compound deficiency co-treated with Choline deficiency] results in decreased triglyceride homeostasis] which results in increased abundance of Triglycerides, in Liver (PMID 28133511, 30745416)
- [[the compound deficiency co-treated with Choline deficiency] results in decreased triglyceride homeostasis] which results in increased abundance of Triglycerides, in Serum (PMID 28133511)
- obeticholic acid inhibits the reaction [[the compound deficiency co-treated with Choline deficiency] results in decreased triglyceride homeostasis], in Liver (PMID 30745416)
- obeticholic acid inhibits the reaction [[[the compound deficiency co-treated with Choline deficiency] results in decreased triglyceride homeostasis] which results in increased abundance of Triglycerides], in Liver (PMID 30745416)
- chrysin inhibits the reaction [[[the compound deficiency co-treated with Choline deficiency] affects triglyceride metabolic process] which results in increased abundance of Triglycerides], in Liver (PMID 32220030)
- fuzheng huayu inhibits the reaction [[[the compound deficiency co-treated with Choline deficiency] affects triglyceride metabolic process] which results in increased abundance of Triglycerides], in Liver (PMID 38042390)
- [the compound deficiency co-treated with Choline deficiency] affects triglyceride metabolic process, in Liver (PMID 32220030, 38042390)
- [the compound deficiency co-treated with Choline deficiency] affects triglyceride metabolic process, in Serum (PMID 37023836)
- [[the compound deficiency co-treated with Choline deficiency] affects triglyceride metabolic process] which results in decreased abundance of Triglycerides, in Serum (PMID 37023836)
- [[the compound deficiency co-treated with Choline deficiency] affects triglyceride metabolic process] which results in increased abundance of Triglycerides, in Liver (PMID 32220030, 38042390)
- [the compound deficiency co-treated with Choline deficiency co-treated with Dietary Fats] affects triglyceride metabolic process, in Liver (PMID 31678261)
- [[the compound deficiency co-treated with Choline deficiency co-treated with Dietary Fats] affects triglyceride metabolic process] which results in increased abundance of Triglycerides, in Liver (PMID 31678261)
- Smoke promotes the reaction [[[the compound deficiency co-treated with Choline deficiency co-treated with Dietary Fats] affects triglyceride metabolic process] which results in increased abundance of Triglycerides], in Liver (PMID 31678261)
- tianhuang inhibits the reaction [[[the compound deficiency co-treated with Choline deficiency] affects triglyceride metabolic process] which results in increased abundance of Triglycerides], in Liver (PMID 38042390)
- chrysin inhibits the reaction [[the compound deficiency co-treated with Choline deficiency] inhibits the reaction [tyloxapol results in increased very-low-density lipoprotein particle]], in Serum (PMID 32220030)
- chrysin inhibits the reaction [[the compound deficiency co-treated with Choline deficiency] results in decreased very-low-density lipoprotein particle], in Serum (PMID 32220030)
- [the compound deficiency co-treated with Choline deficiency] inhibits the reaction [tyloxapol results in increased very-low-density lipoprotein particle], in Serum (PMID 32220030)
- [the compound deficiency co-treated with Choline deficiency] results in decreased very-low-density lipoprotein particle, in Serum (PMID 32220030)

Compound: Methionine (MeSH D008715)
